Tgfbr2 (MGI:MGI:98729)
GO-CAM causal activity model. Organism: Mus musculus.

Annotated activities:
- Tgfbr2 has kinase activator activity [direct assay: PMID 16806156]
- Tgfbr2 acts causally upstream of or within heart development (results in development of aortico-pulmonary spiral septum) [mutant phenotype: PMID 16332365]
- Tgfbr2 acts causally upstream of or within trachea morphogenesis [mutant phenotype: PMID 18990706]
- Tgfbr2 acts causally upstream of or within in utero embryonic development [mutant phenotype: PMID 10030593]
- Tgfbr2 acts causally upstream of or within lung lobe morphogenesis [mutant phenotype: PMID 18990706]
- Tgfbr2 acts causally upstream of or within lung development (results in development of lung) [mutant phenotype: PMID 18990706]
- Tgfbr2 acts causally upstream of or within mammary gland morphogenesis [mutant phenotype: PMID 15781643]
- Tgfbr2 acts causally upstream of or within regulation of cell population proliferation (occurs in mammary gland alveolus) [mutant phenotype: PMID 15781643]
- Tgfbr2 acts causally upstream of or within Notch signaling pathway [direct assay: PMID 25446530]
- Tgfbr2 acts causally upstream of or within bronchus development (results in development of main bronchus) [mutant phenotype: PMID 18990706]
- Tgfbr2 acts causally upstream of or within positive regulation of epithelial cell migration [mutant phenotype: PMID 11641223]
- Tgfbr2 acts causally upstream of or within trachea formation (results in formation of anatomical entity trachea) [mutant phenotype: PMID 18990706]
- Tgfbr2 acts causally upstream of or within positive regulation of B cell tolerance induction [mutant phenotype: PMID 16973387]
- Tgfbr2 acts causally upstream of or within lens fiber cell apoptotic process [direct assay: PMID 11641223]
- Tgfbr2 acts causally upstream of or within positive regulation of NK T cell differentiation [mutant phenotype: PMID 16973387]
- Tgfbr2 acts causally upstream of or within lung morphogenesis [mutant phenotype: PMID 18990706]
- Tgfbr2 acts causally upstream of or within SMAD protein signal transduction [direct assay: PMID 16806156]
- Tgfbr2 acts causally upstream of or within regulation of cell population proliferation (occurs in midbrain dura mater) [mutant phenotype: PMID 12975342]
- Tgfbr2 acts causally upstream of or within protein phosphorylation [author statement supported by traceable reference: PMID 11893733]
- Tgfbr2 acts causally upstream of or within growth plate cartilage development [genetic interaction: PMID 21420963]
- Tgfbr2 acts causally upstream of or within regulation of cell population proliferation (occurs in telencephalon dura mater) [mutant phenotype: PMID 12975342]
- Tgfbr2 acts causally upstream of or within smoothened signaling pathway (occurs in lung) [mutant phenotype: PMID 18990706]
- Tgfbr2 acts causally upstream of or within growth plate cartilage chondrocyte growth [mutant phenotype: PMID 21420963]
- Tgfbr2 acts causally upstream of or within branching involved in blood vessel morphogenesis (occurs in heart) [mutant phenotype: PMID 17078885]
- Tgfbr2 acts causally upstream of or within regulation of gene expression [mutant phenotype: PMID 21420963]
- Tgfbr2 acts causally upstream of or within myeloid dendritic cell differentiation (occurs in skin; results in acquisition of features of Langerhans cell) [mutant phenotype: PMID 17938236]
- Tgfbr2 acts causally upstream of or within regulation of cell population proliferation (occurs in hindbrain dura mater) [mutant phenotype: PMID 12975342]
- Tgfbr2 acts causally upstream of or within positive regulation of tolerance induction to self antigen [mutant phenotype: PMID 16973387]
- Tgfbr2 acts causally upstream of or within regulation of cell population proliferation (occurs in mammary gland lobule) [mutant phenotype: PMID 15781643]
- Tgfbr2 acts causally upstream of or within positive regulation of T cell tolerance induction [mutant phenotype: PMID 16973387]
- Tgfbr2 acts causally upstream of or within gastrulation [mutant phenotype: PMID 10030593]
- Tgfbr2 acts causally upstream of or within regulation of cell population proliferation (occurs in palatal shelf mesenchyme) [mutant phenotype: PMID 12975342]
- Tgfbr2 acts causally upstream of or within lens development in camera-type eye [mutant phenotype: PMID 11641223]
- Tgfbr2 acts causally upstream of or within regulation of cell population proliferation (occurs in diencephalon dura mater) [mutant phenotype: PMID 12975342]
- Tgfbr2 acts causally upstream of or within positive regulation of angiogenesis [genetic interaction: PMID 23868260]
- Tgfbr2 acts causally upstream of or within heart development (results in development of heart) [mutant phenotype: PMID 17078885]
- Tgfbr2 acts causally upstream of or within bronchus morphogenesis [mutant phenotype: PMID 18990706]
- Tgfbr2 acts causally upstream of or within transforming growth factor beta receptor signaling pathway [mutant phenotype: PMID 21420963]
- Tgfbr2 has protein binding [physical interaction: PMID 23868260]
- Tgfbr2 has protein binding; input Rasl11b [physical interaction: PMID 15239668]
- Tgfbr2 has transforming growth factor beta binding; input Tgfb1 [physical interaction: PMID 17878231]
- Tgfbr2 has transforming growth factor beta receptor activity [genetic interaction: PMID 17878231]
Other statements:
- Tgfbr2 (located in caveola) [sequence orthology: PMID 17878231]
- Tgfbr2 (located in external side of plasma membrane (part of CD4-positive, alpha-beta T cell)) [direct assay: PMID 16973387]
- Tgfbr2 (located in external side of plasma membrane (part of CD8-positive, alpha-beta T cell)) [direct assay: PMID 16973387]
- Tgfbr2 (located in membrane raft) [sequence orthology: PMID 17878231]